A biochemical reaction

Equation:
5alpha-Pregnan-20alpha-ol-3-one + NADP+ <=> 5alpha-Pregnane-3,20-dione + NADPH + H+

Compounds:
- NADPH (C00005, C21H30N7O17P3)
- NADP+ (C00006, C21H29N7O17P3)
- H+ (C00080, H)
- 5alpha-Pregnane-3,20-dione (C03681, C21H32O2)
- 5alpha-Pregnan-20alpha-ol-3-one (C18041, C21H34O2)

Pathways:
- rn00140
- Steroid hormone biosynthesis

Name of this reaction: 5alpha-pregnan-20alpha-ol-3-one:NADP+ 20-oxidoreductase
KEGG reaction R08958

Enzymes:
- 20alpha-hydroxysteroid dehydrogenase (EC 1.1.1.149)

Orthologs:
- 20alpha/3alpha-hydroxysteroid dehydrogenase / dihydrodiol dehydrogenase (AKR1C1, K00212): human AKR1C1
- 20alpha-hydroxysteroid dehydrogenase (K05295)
